Pathway figure: The “LEARn” (Latent Early–life Associated Regulation) model integrates environmental risk factors and the developmental basis of Alzheimer’s disease, and proposes remedial steps
Paper: The “LEARn” (Latent Early–life Associated Regulation) model integrates environmental risk factors and the developmental basis of Alzheimer’s disease, and proposes remedial steps. Debomoy K. Lahiri, et al. Exp Gerontol. ;45(4):291-296. PMC2881328, F2

Caption: B) Dietary folate and B12 facilitate the conversion of HCY to methionine, which is then converted to SAM. SAM can also be directly supplemented. SAM provides methyl groups for transfer to DNA by DNA methylases and is converted to S–adenosylhomocysteine in the process. Low levels of HCY drive conversion of S–adenosylhomocysteine to HCY, which is then reconverted to methionine. A) Pathogenic (reverse) pathway. Lack of folate and B12 permit accumulation of homocysteine (HCY), which is converted to S–adenosylhomocysteine. High levels of S–adenosylhomocysteine block transfer of methyl groups from S–adenylmethionine (SAM) to DNA or other substrates.
